serine/threonine-protein kinase N3
KEGG ortholog K23692
Symbol: PKN3
EC: 2.7.11.13

Pathways
- PI3K-Akt signaling pathway (map04151)

Functional classification
- KEGG Orthology (KO) > Brite Hierarchies > Protein families: metabolism > Protein kinases
- Enzymes > 2. Transferases > 2.7  Transferring phosphorus-containing groups > 2.7.11  Protein-serine/threonine kinases > 2.7.11.13  protein kinase C
- Protein kinases > Serine/threonine kinases: AGC group > PKN family

Genes in model organisms
- Homo sapiens (human): PKN3
- Mus musculus (house mouse): Pkn3
- Rattus norvegicus (rat): Pkn3
- Danio rerio (zebrafish): pkn3

References
- Oishi K et al. Identification and characterization of PKNbeta, a novel isoform of protein kinase PKN: expression and arachidonic acid dependency are different from those of PKNalpha. Biochem Biophys Res Commun 261:808-14 (1999) PMID:10441506
